A KEGG ortholog group

Pathways:
* Mismatch repair (map03430)
* Fanconi anemia pathway (map03460)

Diseases:
* Mismatch repair deficiency (H00876)
* Hereditary nonpolyposis colorectal cancer (H02565)

Functional classification:
* KEGG Orthology (KO) > Brite Hierarchies > Protein families: genetic information processing > DNA repair and recombination proteins
* DNA repair and recombination proteins > Eukaryotic type > SSBR (single strand breaks repair) > MMR (mismatch excision repair) > MutL homologs

The ortholog described above: DNA mismatch repair protein PMS2
KEGG ortholog K10858
Symbol: PMS2

Genes in model organisms:
* Homo sapiens (human): PMS2
* Mus musculus (house mouse): Pms2
* Drosophila melanogaster (fruit fly): Pms2
* Caenorhabditis elegans (nematode): pms-2
* Saccharomyces cerevisiae (budding yeast): PMS1
* Arabidopsis thaliana (thale cress): PMS1
* Rattus norvegicus (rat): Pms2
* Danio rerio (zebrafish): pms2
* Schizosaccharomyces pombe (fission yeast): pms1
* Oryza sativa japonica (Japanese rice): 4329835

References:
* Peng M et al. The FANCJ/MutLalpha interaction is required for correction of the cross-link response in FA-J cells. EMBO J 26:3238-49 (2007) doi:10.1038/sj.emboj.7601754
* Kadyrov FA et al. Endonucleolytic function of MutLalpha in human mismatch repair. Cell 126:297-308 (2006) doi:10.1016/j.cell.2006.05.039
